A lipid-related gene of Mus musculus (LIPID MAPS Proteome Database).

EC Number: 2.4.1.142
Catalytic Activity: GDP-mannose + chitobiosyldiphosphodolichol = GDP + beta-1,4-D-mannosylchitobiosyldiphosphodolichol.
Function: Participates in the formation of the lipid-linked precursor oligosaccharide for N-glycosylation. Involved in assembling the dolichol-pyrophosphate-GlcNAc(2)-Man(5) intermediate on the cytoplasmic surface of the ER (By similarity). {ECO:0000250}.
Pathway: Protein modification; protein glycosylation.
Similarity: Belongs to the glycosyltransferase group 1 family. Glycosyltransferase 33 subfamily. {ECO:0000305}.
Subcellular Location: Endoplasmic reticulum membrane {ECO:0000250}; Single-pass type II membrane protein {ECO:0000250}.
KEGG pathways: Metabolic pathways; N-Glycan biosynthesis
GO function: chitobiosyldiphosphodolichol beta-mannosyltransferase activity (IEA)
GO process: protein glycosylation (IEA)
GO component: endoplasmic reticulum (IEA); integral component of membrane (IEA)
Domains: Asparagine-linked glycosylation protein 1-like

Together, these records describe Alg1, asparagine-linked glycosylation 1 (beta-1,4-mannosyltransferase) (Mus musculus).